Sptlc2 (MGI:MGI:108074)
GO-CAM causal activity model. Organism: Mus musculus.

Annotated activities:
- Sptlc2 acts causally upstream of or within ceramide biosynthetic process [sequence orthology: PMID 25691431]
- Sptlc2 acts causally upstream of or within sphinganine biosynthetic process [direct assay: PMID 9363775]
- Sptlc2 acts causally upstream of or within sphingomyelin biosynthetic process [mutant phenotype: PMID 16216550]
- Sptlc2 acts causally upstream of or within sphingosine biosynthetic process [mutant phenotype: PMID 16216550]
- Sptlc2 acts causally upstream of or within sphingolipid biosynthetic process (occurs in liver) [sequence orthology: GO_REF:0000008]
- Sptlc2 acts causally upstream of or within positive regulation of lipophagy (occurs in liver) [sequence orthology: GO_REF:0000008]
Other statements:
- Sptlc2 (contributes to serine C-palmitoyltransferase activity (occurs in liver)) [sequence orthology: GO_REF:0000008]
- Sptlc2 (contributes to serine C-palmitoyltransferase activity) [direct assay: PMID 9363775]
- Sptlc2 (located in mitochondrion) [high throughput direct assay: PMID 18614015]
- Sptlc2 (part of serine palmitoyltransferase complex) [sequence alignment: PMID 9405408]